# UDP-2-acetamido-4-(D-alanylamino)-2,4,6-trideoxy-alpha-D-glucopyranose <=> UDP-2-acetamido-4-(D-alanylamino)-2,4,6-trideoxy-alpha-D-mannopyranose
KEGG reaction R12558

[Equation]
UDP-2-acetamido-4-(D-alanylamino)-2,4,6-trideoxy-alpha-D-glucopyranose <=> UDP-2-acetamido-4-(D-alanylamino)-2,4,6-trideoxy-alpha-D-mannopyranose

[Compounds]
  UDP-2-acetamido-4-(D-alanylamino)-2,4,6-trideoxy-alpha-D-glucopyranose (C22247, C20H33N5O16P2)
  UDP-2-acetamido-4-(D-alanylamino)-2,4,6-trideoxy-alpha-D-mannopyranose (C22248, C20H33N5O16P2)

[Substrate-product pairs]
  UDP-2-acetamido-4-(D-alanylamino)-2,4,6-trideoxy-alpha-D-glucopyranose / UDP-2-acetamido-4-(D-alanylamino)-2,4,6-trideoxy-alpha-D-mannopyranose (RC00290)

[Pathways]
  Biosynthesis of various nucleotide sugars (map00541)
  Metabolic pathways (map01100)
  Biosynthesis of nucleotide sugars (map01250)

[Modules]
  CMP-Leg5Ac7Ala biosynthesis, UDP-GlcNAc => CMP-Leg5Ac7Ala (M01012)

[Enzymes]
  (EC 5.1.3.-)

[Orthologs]
  UDP-2-acetamido-4-(D-alanylamino)-2,4,6-trideoxy-alpha-D-glucose 2-epimerase (lea5, K24304)

[Comment]
  2-epimerase

[References]
  Li X et al. Structural and genetic characterization of the O-antigen of Escherichia coli O161 containing a derivative of a higher acidic diamino sugar, legionaminic acid. Carbohydr Res 345:1581-7 (2010) PMID:20510395
